Type: chemical
Organism: Homo sapiens

Targets:
- [this chemical] down-regulates FLT1 by chemical inhibition. Other
- [this chemical] down-regulates FLT4 by chemical inhibition. Other
- [this chemical] down-regulates KDR by chemical inhibition. Other
- [this chemical] down-regulates MET by chemical inhibition. Other
- [this chemical] down-regulates MST1R by chemical inhibition. Other
- [this chemical] down-regulates TEK by chemical inhibition. Other

Regulator: N-[[3-fluoro-4-[[2-(1-methyl-4-imidazolyl)-7-thieno[3,2-b]pyridinyl]oxy]anilino]-sulfanylidenemethyl]-2-phenylacetamide
Identifier: CHEBI:91393